Pathway figure: Differential regulation of class IA phosphoinositide 3-kinase catalytic subunits p110A and B by protease-activated receptor 2 and Beta-arrestins
Paper: Differential regulation of class IA phosphoinositide 3-kinase catalytic subunits p110α and β by protease-activated receptor 2 and β-arrestins. Ping Wang, et al. Biochem J. 2007 Dec 1;408(Pt 2):221-230. PMC2267348, F7

Caption: (A) Gαq compared with β-arrestin-dependent pathways. On activation, PAR-2 promotes Gαq coupling and subsequent mobilization of intracellular Ca2+ and activation of PKC (i). Ca2+ and PKC can promote activation of PYK2 and Src [,], association of PYK2 with p85 [] and possibly phosphorylation of p110 (shown in ) (ii). PAR-2 also promotes activation of Cdc42 by an unknown mechanism (shown in and ), perhaps through Gαq/Ca2+-dependent mechanisms or through coupling to a different G-protein (iii). Activation of Cdc42 and Src leads to activation of p110α and p110β (p110*) (iv). β-Arrestin signalling through PAR-2 opposes the Gαq pathway through multiple mechanisms. First, PAR-2 promotes recruitment of both β-arrestins and p85/p110 to the receptor [,,] (v), which can lead to inhibition of p110 catalytic activity (vi). β-Arrestins also inhibit PAR-2-stimulated Cdc42 activation (shown in ) (vii) and promote receptor uncoupling from Gαq [] (viii), both of which would inhibit PAR-2-induced PI3K activity. (B) Model of IGF-1-stimulated PI3K activity (for comparison with PAR-2). IGF-1 has been shown to promote tyrosine phosphorylation of p85 SH2 domains, and its recruitment to phospho-tyrosines on IRS-1 or the IRS-1 receptor itself [,] (i). β-Arrestins were shown to facilitate IRS-1-induced PI3K activity, possibly through its ability to bind both the IGF-1R and SH3 domain-containing proteins [,] (ii). This may indirectly recruit the p85/p110 complex to the receptor. (C) PAR-2 can promote β-arrestin-dependent inhibition of both p110 subunits. Both β-arrestin-1 and β-arrestin-2 can directly inhibit p110α in vitro (i), but can only do so in vivo on PAR-2 activation (ii). Only β-arrestin-2 can directly inhibit p110β in vitro (iii), however, on activation of PAR-2 in vivo β-arrestin-1 becomes inhibitory. This may reflect an association with a third factor (“factor X”) in cells (iv) or post-translational modification of the receptor, e.g. phosphorylation (v).
